Glutamate metabolism in Escherichia coli NA114
Subsystem of iECNA114_1301, a genome-scale metabolic model of Escherichia coli NA114. It holds 6 reactions and 9 genes.
The model file names no subsystems; reactions are grouped by the subsystem or pathway that their identifiers have in BiGG, VMH, KEGG or MetaCyc, so a group may be only a fragment of its pathway.

1. Glutaminase (GLUNpp), EC 6.3.5.2, 4.3.3.6, 6.3.5.5, 1.4.7.1, 6.3.5.4, 3.5.1.2, 6.3.4.2, 1.4.1.13, 3.5.1.38
   L-Glutamine + H2O => L-Glutamate + Ammonium  (periplasm)
   Genes: ansB
   Rhea 15892, 15889; KEGG R00256; MetaNetX MNXR100030

2. Glutamine synthetase (GLNS), EC 6.3.1.2
   ATP + L-Glutamate + Ammonium => ADP + L-Glutamine + H+ + Phosphate  (cytosol)
   Genes: glnA
   Rhea 16172, 16171; KEGG R00253; MetaNetX MNXR100024

3. Glutaminase (GLUN), EC 6.3.5.2, 4.3.3.6, 6.3.5.5, 1.4.7.1, 6.3.5.4, 3.5.1.2, 6.3.4.2, 1.4.1.13, 3.5.1.38
   L-Glutamine + H2O => L-Glutamate + Ammonium  (cytosol)
   Genes: pabB or ybaS or yneH
   Rhea 15892, 15889; KEGG R00256; MetaNetX MNXR100030

4. Glutamate Decarboxylase (GLUDC), EC 4.1.1.15
   L-Glutamate + H+ => 4-Aminobutanoate + CO2  (cytosol)
   Genes: gadA
   Rhea 17787, 17785; KEGG R00261; MetaNetX MNXR95942

5. Glutamate dehydrogenase (NADP) (GLUDy), EC 1.4.1.13, 1.4.1.3, 1.4.1.4
   L-Glutamate + H2O + NADP+ <=> 2-Oxoglutarate + H+ + NADPH + Ammonium  (cytosol)
   Genes: gdhA
   Rhea 11613, 11614; KEGG R00248; MetaNetX MNXR100086

6. Glutamate synthase (NADPH) (GLUSy), EC 1.4.1.13
   2-Oxoglutarate + L-Glutamine + H+ + NADPH => 2 L-Glutamate + NADP+  (cytosol)
   Genes: gltB and gltD
   Rhea 15503, 15501; KEGG R00114; MetaNetX MNXR100291